Organism: Limosilactobacillus reuteri (strain DSM 20016) (Lactobacillus reuteri)

Member: Cobalt transport protein CbiM, gene cbiM (Lreu_1709), UniProt A5VM74
  Location: Cell membrane; Multi-pass membrane protein
  Function: Part of the energy-coupling factor (ECF) transporter complex CbiMNOQ involved in cobalt import.
  Evidence for the pathway: by sequence model
Member: Cobyric acid synthase, gene cobQ (Lreu_1705), UniProt A5VM70
  Function: Catalyzes amidations at positions B, D, E, and G on adenosylcobyrinic A,C-diamide. NH(2) groups are provided by glutamine, and one molecule of ATP is hydrogenolyzed for each amidation.
  Evidence for the pathway: by sequence model

Sub-pathway: cob(II)yrinate a,c-diamide from sirohydrochlorin (anaerobic route)
Step 10 of 10: Cobyrinate a,c-diamide synthase, gene cbiA (Lreu_1722), UniProt A5VM87, EC 6.3.5.11
  cob(II)yrinate + 2 L-glutamine + 2 ATP + 2 H2O = cob(II)yrinate a,c diamide + 2 L-glutamate + 2 ADP + 2 phosphate + 2 H(+) [RHEA:26289]
  Cofactors: Mg(2+)
  Evidence for the pathway: by sequence model

Pathway: adenosylcobalamin biosynthesis (cofactor biosynthesis) in Limosilactobacillus reuteri (strain DSM 20016) (Lactobacillus reuteri).
